L-histidine biosynthesis in Cytophaga hutchinsonii (strain ATCC 33406 / DSM 1761 / CIP 103989 / NBRC 15051 / NCIMB 9469 / D465)

Class: Amino-acid biosynthesis

Sub-pathway: L-histidine from 5-phospho-alpha-D-ribose 1-diphosphate
Step 1 of 9: ATP phosphoribosyltransferase, gene hisG (CHU_1862), UniProt Q11TY6, EC 2.4.2.17
  1-(5-phospho-beta-D-ribosyl)-ATP + diphosphate = 5-phospho-alpha-D-ribose 1-diphosphate + ATP [RHEA:18473]
  Cofactors: Mg(2+)
  Regulation: Feedback inhibited by histidine.
  Location: Cytoplasm
  Function: Catalyzes the condensation of ATP and 5-phosphoribose 1-diphosphate to form N'-(5'-phosphoribosyl)-ATP (PR-ATP). Has a crucial role in the pathway because the rate of histidine biosynthesis seems to be controlled primarily by regulation of HisG enzymatic activity.
  Evidence for the pathway: by sequence model
Step 4 of 9: 1-(5-phosphoribosyl)-5-[(5-phosphoribosylamino)methylideneamino] imidazole-4-carboxamide isomerase, gene hisA (CHU_1272), UniProt Q11VM2, EC 5.3.1.16
  1-(5-phospho-beta-D-ribosyl)-5-[(5-phospho-beta-D-ribosylamino)methylideneamino]imidazole-4-carboxamide = 5-[(5-phospho-1-deoxy-D-ribulos-1-ylimino)methylamino]-1-(5-phospho-beta-D-ribosyl)imidazole-4-carboxamide [RHEA:15469]
  Location: Cytoplasm
  Evidence for the pathway: by sequence model
Step 5 of 9: Imidazole glycerol phosphate synthase subunit HisF, gene hisF (CHU_1273), UniProt Q11VM1, EC 4.3.2.10
  5-[(5-phospho-1-deoxy-D-ribulos-1-ylimino)methylamino]-1-(5-phospho-beta-D-ribosyl)imidazole-4-carboxamide + L-glutamine = D-erythro-1-(imidazol-4-yl)glycerol 3-phosphate + 5-amino-1-(5-phospho-beta-D-ribosyl)imidazole-4-carboxamide + L-glutamate + H(+) [RHEA:24793]
  Location: Cytoplasm
  Evidence for the pathway: by sequence model
Step 7 of 9: Histidinol-phosphate aminotransferase, gene hisC (CHU_1269), UniProt Q11VM5, EC 2.6.1.9
  L-histidinol phosphate + 2-oxoglutarate = 3-(imidazol-4-yl)-2-oxopropyl phosphate + L-glutamate [RHEA:23744]
  Cofactors: pyridoxal 5'-phosphate
  Evidence for the pathway: by sequence model
